bisphenol A diglycidyl ether
Sus scrofa, Comparative Toxicogenomics Database, MeSH C019273

Interactions in context:
- bisphenol A diglycidyl ether promotes the reaction [[beta-glycerophosphoric acid co-treated with Ascorbic Acid co-treated with Dexamethasone] results in increased expression of ALPL mRNA] (PMID 30481989)
- bisphenol A diglycidyl ether promotes the reaction [[beta-glycerophosphoric acid co-treated with Ascorbic Acid co-treated with Dexamethasone] results in increased expression of COL1A1 mRNA] (PMID 30481989)
- bisphenol A diglycidyl ether promotes the reaction [[beta-glycerophosphoric acid co-treated with Ascorbic Acid co-treated with Dexamethasone] results in increased expression of CTNNB1 mRNA] (PMID 30481989)
- bisphenol A diglycidyl ether inhibits the reaction [[beta-glycerophosphoric acid co-treated with Ascorbic Acid co-treated with Dexamethasone] results in increased expression of FABP4 mRNA] (PMID 30481989)
- bisphenol A diglycidyl ether inhibits the reaction [Rosiglitazone promotes the reaction [lipopolysaccharide, E coli O55-B5 results in increased expression of IL6 mRNA]] (PMID 19474210)
- bisphenol A diglycidyl ether inhibits the reaction [Rosiglitazone promotes the reaction [lipopolysaccharide, E coli O55-B5 results in increased expression of IL6 protein]] (PMID 19474210)
- bisphenol A diglycidyl ether binds to and results in decreased activity of PPARG protein (PMID 14519784)
- bisphenol A diglycidyl ether inhibits the reaction [[beta-glycerophosphoric acid co-treated with Ascorbic Acid co-treated with Dexamethasone] results in increased expression of PPARG mRNA] (PMID 30481989)
- bisphenol A diglycidyl ether inhibits the reaction [Troglitazone results in increased activity of PPARG protein] (PMID 14506076)
- bisphenol A diglycidyl ether promotes the reaction [[beta-glycerophosphoric acid co-treated with Ascorbic Acid co-treated with Dexamethasone] results in increased expression of RUNX2 mRNA] (PMID 30481989)
- bisphenol A diglycidyl ether promotes the reaction [[beta-glycerophosphoric acid co-treated with Ascorbic Acid co-treated with Dexamethasone] results in increased expression of SPP1 mRNA] (PMID 30481989)
- bisphenol A diglycidyl ether inhibits the reaction [Rosiglitazone promotes the reaction [lipopolysaccharide, E coli O55-B5 results in increased expression of TNF mRNA]] (PMID 19474210)
- bisphenol A diglycidyl ether inhibits the reaction [Rosiglitazone promotes the reaction [lipopolysaccharide, E coli O55-B5 results in increased expression of TNF protein]] (PMID 19474210)
- bisphenol A diglycidyl ether inhibits the reaction [trans-10,cis-12-conjugated linoleic acid results in increased expression of TNF mRNA] (PMID 17217567)
- bisphenol A diglycidyl ether inhibits the reaction [trans-10,cis-12-conjugated linoleic acid results in increased expression of TNF protein] (PMID 17217567)

Effects on cell and tissue processes:
- bisphenol A diglycidyl ether promotes the reaction [[beta-glycerophosphoric acid co-treated with Ascorbic Acid co-treated with Dexamethasone] results in increased cellular calcium ion homeostasis], in Skin, Stem Cells, Cells, Cultured (PMID 30481989)
- bisphenol A diglycidyl ether inhibits the reaction [[beta-glycerophosphoric acid co-treated with Ascorbic Acid co-treated with Dexamethasone] results in increased lipid droplet formation], in Skin, Stem Cells, Cells, Cultured (PMID 30481989)
